Reaction: NAD+ + 7-cis-Retinol <-> NADH + H+ + 7-cis-Retinal (SABIO-RK)
MetaNetX Reaction: MNXR133643

Homo sapiens: alcohol dehydrogenase (EC 1.1.1.1), ADH4 (P08319). Source: The specificity of alcohol dehydrogenase with cis-retinoids. Activity with 11-cis-retinol and localization in retina (PMID 15096205).
  - 7-cis-Retinol + NAD+ => 7-cis-Retinal + NADH; recombinant; pH 7.5, 25 °C; concentration(7-cis-Retinol) 2.7e-06 to 0.00027 M, kcat/Km(7-cis-Retinol) 2.623e+05 ± 3.025e+04 M^-1 s^-1, concentration(NAD+) 0.0024 M, kcat 7.083 ± 0.25 s^-1, Km(7-cis-Retinol) 2.7e-05 ± 3e-06 M
  - NADH + 7-cis-Retinal => 7-cis-Retinol + NAD+; recombinant; pH 7.5, 25 °C; kcat/Km(7-cis-Retinal) 1.667e+05 ± 4.35e+04 M^-1 s^-1, kcat 1.333 ± 0.08333 s^-1, concentration(NADH) 0.001 M, Km(7-cis-Retinal) 8e-06 ± 2e-06 M, concentration(7-cis-Retinal) 8e-07 to 8e-05 M